ITPK1 (inositol-tetrakisphosphate 1-kinase)
Signalling relations curated in SPIKE. Organism: Homo sapiens.

Interacts with: TRAF2 (IP) [PMID 16189514, 16713569]